Nr1i2 (nuclear receptor subfamily 1, group I, member 2)
Mus musculus, PhosphoSitePlus regulatory sites

Protein type: DNA-binding; Nuclear receptor
UniProt: O54915

Modified sites with a known effect (1):
- S347 phosphorylation: MQAISLFsPDRPGVV | domain Hormone_recep | function: molecular association, regulation | process: apoptosis, inhibited; transcription, altered | other binding: DNA (induced) | PMID 32798464; 35609418
